Caption: Flowcharts show, from left to right, a transrectal ultrasonography–guided systematic biopsy alone pathway (control), in which all patients with clinical suspicion of prostate cancer undergo this procedure; a magnetic resonance imaging (MRI) plus targeted biopsy pathway, in which individuals with a positive prebiopsy MRI undergo a transrectal ultrasonography–guided targeted biopsy alone; and an MRI plus targeted and systematic biopsy pathway, in which individuals with positive prebiopsy MRI findings undergo a transrectal ultrasonography–guided targeted biopsy combined with a systematic biopsy. In both hypothetical MRI pathways, individuals with negative MRI findings do not undergo a prostate biopsy procedure.
Paper: Comparison of Multiparametric Magnetic Resonance Imaging and Targeted Biopsy With Systematic Biopsy Alone for the Diagnosis of Prostate Cancer. Martha M. C. Elwenspoek, et al. JAMA Netw Open. 2019 Aug;2(8):e198427. PMC6686781, F1
Pathway figure: Three Diagnostic Pathways Used to Detect Clinically Significant Prostate Cancer
